Curated chemical-gene interactions, Comparative Toxicogenomics Database
Organism: Homo sapiens

The compound results in increased activity of protein:
- TRPA1, TRPV1, TRPV2 (PMID 31096838)

Interactions in context:
- the compound results in increased activity of and affects the localization of CNR2 protein (PMID 31368508)
- iodopravadoline inhibits the reaction [the compound results in increased activity of and affects the localization of CNR2 protein] (PMID 31368508)
- Pertussis Toxin inhibits the reaction [the compound results in increased activity of CNR2 protein] (PMID 31368508)
- the compound inhibits the reaction [CYP2J2 protein results in increased metabolism of anandamide] (PMID 29689453)
- CYP2J2 protein results in increased metabolism of the compound (PMID 29689453)
- [the compound results in increased activity of TRPV1 protein] which results in increased uptake of Calcium (PMID 31096838)
- [the compound results in increased activity of TRPV2 protein] which results in increased uptake of Calcium (PMID 31096838)

Effects on cell and tissue processes:
- [the compound co-treated with Dronabinol] affects actin filament organization, in Urinary Bladder, Cell Line, Tumor, Actin Cytoskeleton (PMID 33477303)
- [the compound results in increased activity of TRPA1 protein] which results in increased calcium ion import, in HEK293 Cells (PMID 31096838)
- [[the compound results in increased activity of TRPA1 protein] which results in increased calcium ion import] which results in increased uptake of Calcium, in HEK293 Cells (PMID 31096838)
- [the compound results in increased activity of TRPV1 protein] which results in increased calcium ion import, in HEK293 Cells (PMID 31096838)
- [[the compound results in increased activity of TRPV1 protein] which results in increased calcium ion import] which results in increased uptake of Calcium, in HEK293 Cells (PMID 31096838)
- [the compound results in increased activity of TRPV2 protein] which results in increased calcium ion import, in HEK293 Cells (PMID 31096838)
- [[the compound results in increased activity of TRPV2 protein] which results in increased calcium ion import] which results in increased uptake of Calcium, in HEK293 Cells (PMID 31096838)
- [the compound results in decreased cellular response to amyloid-beta] which results in decreased cell death, in Neurons, Cell Line, Tumor (PMID 31104297)
- [[the compound results in decreased cellular response to amyloid-beta] which results in decreased cell death] which results in increased degradation of APP protein, in Neurons, Cell Line, Tumor (PMID 31104297)
- the compound results in decreased cellular response to amyloid-beta, in Neurons, Cell Line, Tumor (PMID 31104297)
- [the compound co-treated with Dronabinol] results in increased negative regulation of cell migration, in Urinary Bladder, Cell Line, Tumor (PMID 33477303)
- [the compound co-treated with Dronabinol] results in increased positive regulation of apoptotic process, in Urinary Bladder, Cell Line, Tumor (PMID 33477303)
- [the compound co-treated with Dronabinol] results in increased regulation of cell cycle, in Urinary Bladder, Cell Line, Tumor (PMID 33477303)

Compound: cannabichromene (MeSH C010695)
